Organism: Alkalilimnicola ehrlichii (strain ATCC BAA-1101 / DSM 17681 / MLHE-1)

Sub-pathway: L-valine from pyruvate
Step 2 of 4: Ketol-acid reductoisomerase (NADP(+)), gene ilvC (Mlg_0544), UniProt Q0AB89, EC 1.1.1.86
  (2R)-2,3-dihydroxy-3-methylbutanoate + NADP(+) = (2S)-2-acetolactate + NADPH + H(+) [RHEA:22068]
  (2R,3R)-2,3-dihydroxy-3-methylpentanoate + NADP(+) = (S)-2-ethyl-2-hydroxy-3-oxobutanoate + NADPH + H(+) [RHEA:13493]
  Cofactors: Mg(2+)
  Evidence for the pathway: by sequence model

Pathway: L-valine biosynthesis (amino-acid biosynthesis) in Alkalilimnicola ehrlichii (strain ATCC BAA-1101 / DSM 17681 / MLHE-1).
